Reaction: S-adenosyl-L-homocysteine + 5-Methoxytryptophol + H(+) = S-adenosyl-L-methionine + 5-Hydroxytryptophol
Mass and charge balanced.

The same reaction in each source database:
- BiGG: S-Adenosyl-L-homocysteine + H+ + 5-methoxytryptophol = S-Adenosyl-L-methionine + 5-hydroxytryptophol
- VMH: S-Adenosyl-L-methionine + 5-hydroxytryptophol => h + S-Adenosyl-L-homocysteine + 5-methoxytryptophol

Names: Catechol O-Methyltransferase

Source identifiers: BiGG RE2562C, VMH RE2562C
MetaNetX MNXR103698
